GBP1
Organism: Homo sapiens
Identifier: P32455
Protein name: Guanylate-binding protein 1

Regulation collected from pathway and interaction resources:
Signalling regulators without a cited paper, each activates GBP1: IFNG [Wang]
STAT1 (Signal transducer and activator of transcription 1-alpha/beta) induces transcription of GBP1 [ARACNe-GTEx, DoRothEA-A, ExTRI, NTNU.Curated, PAZAR, RegNetwork, TRED, DoRothEA confidence A; PMID 1281555, 17558387, 7823961]
NFKB1 complex induces transcription of GBP1 [ExTRI, GEREDB, NTNU.Curated; PMID 14741045]
NFKB1+NFKB2 complex induces transcription of GBP1 [ExTRI, GEREDB, NTNU.Curated; PMID 14741045]
NFKB1+REL complex induces transcription of GBP1 [ExTRI, GEREDB, NTNU.Curated; PMID 14741045]
NFKB1+RELA complex induces transcription of GBP1 [ExTRI, GEREDB, NTNU.Curated; PMID 14741045]
NFKB1+RELB complex induces transcription of GBP1 [ExTRI, GEREDB, NTNU.Curated; PMID 14741045]
NFKB2 complex induces transcription of GBP1 [ExTRI, GEREDB, NTNU.Curated; PMID 14741045]
NFKB2+REL complex induces transcription of GBP1 [ExTRI, GEREDB, NTNU.Curated; PMID 14741045]
NFKB2+RELA complex induces transcription of GBP1 [ExTRI, GEREDB, NTNU.Curated; PMID 14741045]
NFKB2+RELB complex induces transcription of GBP1 [ExTRI, GEREDB, NTNU.Curated; PMID 14741045]
REL complex induces transcription of GBP1 [ExTRI, GEREDB, NTNU.Curated; PMID 14741045]
REL (Proto-oncogene c-Rel) induces transcription of GBP1 [ExTRI, NTNU.Curated; PMID 18715197]
RELA complex induces transcription of GBP1 [ExTRI, GEREDB, NTNU.Curated; PMID 14741045]
RELA (Transcription factor p65) induces transcription of GBP1 [ExTRI, NTNU.Curated; PMID 14741045]
RELA+RELB complex induces transcription of GBP1 [ExTRI, GEREDB, NTNU.Curated; PMID 14741045]
RELB complex induces transcription of GBP1 [ExTRI, GEREDB, NTNU.Curated; PMID 14741045]
REL+RELA complex induces transcription of GBP1 [ExTRI, GEREDB, NTNU.Curated; PMID 14741045]
REL+RELB complex induces transcription of GBP1 [ExTRI, GEREDB, NTNU.Curated; PMID 14741045]
TP53 (Cellular tumor antigen p53) induces transcription of GBP1 [ExTRI, NTNU.Curated; PMID 23727578]
YY1 (Transcriptional repressor protein YY1) induces transcription of GBP1 [ExTRI, NTNU.Curated, TRRUST, DoRothEA confidence D; PMID 22162832]
Binding partners, no direction known: GBP1 [DIP, HINT, HPRD, IntAct, Lit-BM-17; PMID 16511497, 21151871, 22059445, 22607347, 38267655]; GBP2 [HINT, IntAct; PMID 21151871, 33961781]; GBP3 [HINT, IntAct; PMID 21151871, 33961781]; GBP5 [HINT, IntAct; PMID 21151871, 33961781]

Intercellular roles and location: ecm, extracellular, intracellular, plasma membrane, secreted, transmembrane, transmembrane predicted